Causal activity model. Organism: Saccharomyces cerevisiae S288C.

1. activity of YMR187C [GO_REF:0000015]
   occurs in: cellular_component [GO_REF:0000015]
   part of: biological_process [GO_REF:0000015]

Gene products: YMR187C

Model: enabled by YMR187C Scer